Type: protein
Organism: Homo sapiens

Curated causal relations that act on it:
AURKA (Aurora kinase A) up-regulates [this protein] by phosphorylation at Ser353 (VQNKRRRsVTPPEEQ).
  Evidence (PMID 16082213; Homo sapiens): We show that bypass of the g2/m checkpoint by the chk1 kinase inhibitor ucn-01 results in the activation of aurora-a and phosphorylation of [this protein] on s353

CDK1 (Cyclin-dependent kinase 1) up-regulates [this protein] by phosphorylation at Ser321 (KCQRLFRsPSMPCSV), Ser160 (PVRLLGHsPVLRNIT); acting in CyclinB/CDK1.
  Evidence (PMID 20801879; Homo sapiens): Ser(321) is phosphorylated in mitosis by cdk1. The mitotic phosphorylation of ser(321) acts to maintain full activation of [this protein] by disrupting 14-3-3 binding to ser(323) and enhancing the dephosphorylation of ser(323) to block 14-3-3 binding to this site.
  Evidence (PMID 12107172; Homo sapiens): We demonstrate that serine 146 is required for two crucial features of cdc25b1. It is essential for cdc25b1 to function as a mitotic inducer and to prevent cdc25b1 export from the nucleus. We also show that serine 146 is phosphorylated in vitro by cdk1-cyclin b. Serine 146 phosphorylation is proposed to be a key event in the regulation of the [this protein] function

CSNK2A1 (Casein kinase II subunit alpha) up-regulates the activity of [this protein] by phosphorylation at Ser187 (AGSGAASsSGEDKEN), Ser186 (EAGSGAAsSSGEDKE).
  Evidence (PMID 12527891; in vitro): Mass spectrometry analysis demonstrates that at least two serine residues, Ser-186 and Ser-187, are phosphorylated in vivo.   Finally, we demonstrate that phosphorylation of [this protein] by protein kinase CK2 increases the catalytic activity of the phosphatase in vitro as well as in vivo.

CyclinB/CDK1 (complex: CDK1, CCNB1) up-regulates [this protein] by phosphorylation at Ser160 (PVRLLGHsPVLRNIT).
  Evidence (PMID 12107172; Homo sapiens): We demonstrate that serine 146 is required for two crucial features of cdc25b1. It is essential for cdc25b1 to function as a mitotic inducer and to prevent cdc25b1 export from the nucleus. We also show that serine 146 is phosphorylated in vitro by cdk1-cyclin b. Serine 146 phosphorylation is proposed to be a key event in the regulation of the [this protein] function

MARK3 (MAP/microtubule affinity-regulating kinase 3) up-regulates the activity of [this protein] by phosphorylation at Ser323 (QRLFRSPsMPCSVIR).
  Evidence (PMID 35017636; Homo sapiens): In addition, our results showed that MARK3 phosphorylated serine 323 of [this protein], which is a phosphorylation site of another checkpoint kinase, MAPKAPK2, to induce cytoplasmic translocation of [this protein] . In addition, our results showed that MARK3 phosphorylated serine 323 of [this protein], which is a phosphorylation site of another checkpoint kinase, MAPKAPK2, to induce cytoplasmic translocation of [this protein] xref .

MELK (Maternal embryonic leucine zipper kinase) up-regulates [this protein] by phosphorylation at Ser169 (VLRNITNsQAPDGRR).
  Evidence (PMID 15908796; Homo sapiens): We demonstrate that [this protein] is phosphorylated in vitro by peg3 on serine 169this phosphorylated form of [this protein] accumulates during mitosis, and is localized to the centrosomes

PLK1 (Serine/threonine-protein kinase PLK1) up-regulates the activity of [this protein] by phosphorylation.
  Evidence (PMID 21640712): These data indicated that PLK1 phosphorylates [this protein] and that pre-phosphorylation of [this protein] by CDK1/CyclinB enhances its substrate properties for PLK1 in vitro

PRKACA (cAMP-dependent protein kinase catalytic subunit alpha) up-regulates the activity of [this protein] by phosphorylation at Ser321 (KCQRLFRsPSMPCSV).
  Evidence (PMID 27038604; Homo sapiens): Overall, PRKACA may directly phosphorylate [this protein] on Ser321 to control cell cycle progression in mouse-fertilized eggs [ xref ]. PRKACA phosphorylates and activates [this protein] in fertilized eggs of mice [ xref ].

RPS6K (protein family: RPS6KA5, RPS6KA4, RPS6KA3, RPS6KA2, RPS6KA1) up-regulates [this protein] by phosphorylation at Thr355 (NKRRRSVtPPEEQQE), Ser353 (VQNKRRRsVTPPEEQ).
  Evidence (PMID 23708659; Homo sapiens): Rsk promotes g2/m transition through activating phosphorylation of cdc25a and [this protein] rsk is likely to be more active in mitotic cells than in interphase cells, as evidenced by the phosphorylation status of t359/s363 in rsk. Together, these findings indicate that rsk promotes g2/m transition in mammalian cells through activating phosphorylation of cdc25a and [this protein].

RPS6KA1 (Ribosomal protein S6 kinase alpha-1) up-regulates [this protein] by phosphorylation at Ser353 (VQNKRRRsVTPPEEQ), Thr355 (NKRRRSVtPPEEQQE).
  Evidence (PMID 23708659; Homo sapiens): Rsk promotes g2/m transition through activating phosphorylation of cdc25a and [this protein] rsk is likely to be more active in mitotic cells than in interphase cells, as evidenced by the phosphorylation status of t359/s363 in rsk. Together, these findings indicate that rsk promotes g2/m transition in mammalian cells through activating phosphorylation of cdc25a and [this protein].

MAPK13 (Mitogen-activated protein kinase 13) down-regulates [this protein] (indirect).
  Evidence (PMID 11333986; Homo sapiens): P38 map k can also induce a g2/m checkpoint through the phosphorylation and the phosphatase [this protein].

CDC14A (Dual specificity protein phosphatase CDC14A) down-regulates the activity of [this protein] by dephosphorylation.
  Evidence (PMID 20956543; Homo sapiens): Cdc14A inhibits Cdc25A and [this protein] activity, the latter through direct binding and dephosphorylation ( ). Together, these data indicate that Cdc14A dephosphorylates [this protein], inhibiting its catalytic activity.

BRSK1 (Serine/threonine-protein kinase BRSK1) down-regulates [this protein] by phosphorylation at Ser375 (ARVLRSKsLCHDEIE).
  Evidence (PMID 15150265; Homo sapiens, HeLa cell, neuron, brain): Hssad1 specifically phosphorylated wee1a, cdc25-c, and -b on ser-642, ser-216, and ser-361 in vitro, respectivelyphosphorylation of cdc25 triggers cell-cycle arrest by the sequestration of cdc25 by 14-3-3

BRSK1 (Serine/threonine-protein kinase BRSK1) down-regulates the activity of [this protein] by phosphorylation at Ser375 (ARVLRSKsLCHDEIE).
  Evidence (PMID 15150265; Homo sapiens, HeLa cell): Hssad1 specifically phosphorylated wee1a, cdc25-c, and -b on ser-642, ser-216, and ser-361 in vitro, respectively phosphorylation of cdc25 triggers cell-cycle arrest by the sequestration of cdc25 by 14-3-3

CHEK1 (Serine/threonine-protein kinase Chk1) down-regulates the activity of [this protein] by phosphorylation at Ser230 (AFAQRPSsAPDLMCL).
  Evidence (PMID 17003105; Homo sapiens): Here, we show that [this protein] is phosphorylated by chk1 in vitro on multiple residues, including s230 and s563.We show that the s230-phosphorylated form of [this protein] is located at the centrosome from early s phase until mitosis. Furthermore, mutation of s230 to alanine increases the mitotic-inducing activity of [this protein]

MAPK8 (Mitogen-activated protein kinase 8) destabilizes [this protein] by phosphorylation at Ser103 (ESSLSSEsSESSDAG), Ser101 (ASESSLSsESSESSD).
  Evidence (PMID 21807946; Homo sapiens, HeLa cell): Recently, we showed that [this protein] is degraded rapidly by non-genotoxic stimuli that activate stress-responsive MAPKs, such as Jun N-terminal kinase (JNK) and p38 (Uchida et al., 2009). Our results suggested that these kinases phosphorylate specific Ser residues in the N-terminal region (S101 and S103) to induce [this protein] degradation.Here, we report that [this protein] was ubiquitylated by SCF(βTrCP) E3 ligase upon phosphorylation at two Ser residues in the βTrCP-binding-motif-like sequence D(94)AGLCMDSPSP(104).

MARK3 (MAP/microtubule affinity-regulating kinase 3) down-regulates the activity of [this protein] by phosphorylation at Ser323 (QRLFRSPsMPCSVIR).
  Evidence (PMID 35017636; Homo sapiens): In addition, our results showed that MARK3 phosphorylated serine 323 of [this protein], which is a phosphorylation site of another checkpoint kinase, MAPKAPK2, to induce cytoplasmic translocation of [this protein] xref . Indeed, MARK3 overexpression augmented the cytoplasmic localization, and reduced the nuclear localization, of [this protein].

MELK (Maternal embryonic leucine zipper kinase) down-regulates the activity of [this protein] by phosphorylation at Ser219 (HALAEWAsRREAFAQ).
  Evidence (PMID 12400006; Homo sapiens, U2-OS cell): In the present study we show that the human pEg3 kinase is able to specifically phosphorylate [this protein] in vitro. One phosphorylation site was identified and corresponded to serine 323[Ä] Taken together these results suggest that pEg3 is a potential regulator of the G2/M progression and may act antagonistically to the [this protein] phosphatase

PCSK7 (Proprotein convertase subtilisin/kexin type 7) down-regulates [this protein] by phosphorylation.
  Evidence (PMID 11333986; Homo sapiens): We propose that regulation of [this protein] phosphorylation by p38 is a critical event for initiating the g2/m checkpoint after ultraviolet radiation

ROBO (protein family: ROBO4, ROBO3, ROBO2, ROBO1) down-regulates [this protein] by phosphorylation at Ser323 (QRLFRSPsMPCSVIR), Ser375 (ARVLRSKsLCHDEIE).
  Evidence (PMID 15150265; Homo sapiens, HeLa cell, neuron, brain): P38 binds and phosphorylates cdc25-b and -c at serines 309 and 361 and at serine 216, respectively, and phosphorylation of these residues is required for binding to 14-3-3 proteinsphosphorylation of cdc25 triggers cell-cycle arrest by the sequestration of cdc25 by 14-3-3

p38 (protein family: MAPK13, MAPK12, MAPK11, MAPK14) destabilizes [this protein] by phosphorylation at Ser101 (ASESSLSsESSESSD), Ser103 (ESSLSSEsSESSDAG).
  Evidence (PMID 21807946; Homo sapiens, HeLa cell): Recently, we showed that [this protein] is degraded rapidly by non-genotoxic stimuli that activate stress-responsive MAPKs, such as Jun N-terminal kinase (JNK) and p38 (Uchida et al., 2009). Our results suggested that these kinases phosphorylate specific Ser residues in the N-terminal region (S101 and S103) to induce [this protein] degradation.Here, we report that [this protein] was ubiquitylated by SCF(βTrCP) E3 ligase upon phosphorylation at two Ser residues in the βTrCP-binding-motif-like sequence D(94)AGLCMDSPSP(104).

p38 (protein family: MAPK13, MAPK12, MAPK11, MAPK14) down-regulates the activity of [this protein] by phosphorylation at Ser375 (ARVLRSKsLCHDEIE), Ser323 (QRLFRSPsMPCSVIR).
  Evidence (PMID 11333986; Homo sapiens): P38 binds and phosphorylates cdc25-b and -c at serines 309 and 361 and at serine 216, respectively, and phosphorylation of these residues is required for binding to 14-3-3 proteins phosphorylation of cdc25 triggers cell-cycle arrest by the sequestration of cdc25 by 14-3-3

SCF-betaTRCP (complex: SKP1, CUL1, BTRC) destabilizes [this protein] by ubiquitination.
  Evidence (PMID 21807946; Homo sapiens, HeLa cell): Recently, we showed that [this protein] is degraded rapidly by non-genotoxic stimuli that activate stress-responsive MAPKs, such as Jun N-terminal kinase (JNK) and p38 (Uchida et al., 2009). Our results suggested that these kinases phosphorylate specific Ser residues in the N-terminal region (S101 and S103) to induce [this protein] degradation.Here, we report that [this protein] was ubiquitylated by SCF(βTrCP) E3 ligase upon phosphorylation at two Ser residues in the βTrCP-binding-motif-like sequence D(94)AGLCMDSPSP(104).

Regulated entity: CDC25B
Identifier: P30305
Protein name: M-phase inducer phosphatase 2